MNXR177827: cis-delta7-3-oxo-C26:1-[acyl-carrier protein] synthase

Reaction: O-[S-(5Z-tetracosenoylpantetheine)-4'-phosphoryl]-L-serine residue (MNXM11093) + Malonyl-acyl-carrierprotein- (MNXM731940) = O-[S-3-oxo-(7Z-hexacosenoylpantetheine)-4'-phosphoryl]-L-serine residue (MNXM11095) + CO2 (MNXM13) + Holo-ACP-Synthases (MNXM527166)
Not balanced or not checked.
Compounds:
- O-[S-(5Z-tetracosenoylpantetheine)-4'-phosphoryl]-L-serine residue (MNXM11093; chebi:87856), C38H69N3O9PS*2, charge -1, SMILES [*]N[C@@H](COP(=O)([O-])OCC(C)(C)[C@@H](O)C(=O)NCCC(=O)NCCSC(=O)CCC/C=C\CCCCCCCCCCCCCCCCCC)C([*])=O
- Malonyl-acyl-carrierprotein- (MNXM731940; seedM:cpd11492)
- O-[S-3-oxo-(7Z-hexacosenoylpantetheine)-4'-phosphoryl]-L-serine residue (MNXM11095; chebi:87857), C40H71N3O10PS*2, charge -1, SMILES [*]N[C@@H](COP(=O)([O-])OCC(C)(C)[C@@H](O)C(=O)NCCC(=O)NCCSC(=O)CC(=O)CCC/C=C\CCCCCCCCCCCCCCCCCC)C([*])=O
- CO2 (MNXM13; chebi:16526), CO2, charge 0, SMILES O=C=O
- Holo-ACP-Synthases (MNXM527166; seedM:cpd27255)
EC numbers: 2.3.1.41 (beta-ketoacyl-[acyl-carrier-protein] synthase I)

The same reaction in each source database:
- ModelSEED rxn26619 (cis-delta7-3-oxo-C26:1-[acyl-carrier protein] synthase; RXN1G-306.c): Malonyl-acyl-carrierprotein- + a cis-delta5-C24:1-[acp] = CO2 + Holo-ACP-Synthases + a cis-delta7-3-oxo-C26:1-[acp]
- ModelSEED rxn38606 (cis-delta7-3-oxo-C26:1-[acyl-carrier protein] synthase; RXN1G-306.e): Malonyl-acyl-carrierprotein- + a cis-delta5-C24:1-[acp] = CO2 + Holo-ACP-Synthases + a cis-delta7-3-oxo-C26:1-[acp]
